WNT/Beta-Catenin Pathway in Soft Tissue Sarcomas: New Therapeutic Opportunities?
WNT/β-Catenin Pathway in Soft Tissue Sarcomas: New Therapeutic Opportunities?. Esther Martinez-Font, et al. Cancers (Basel). 2021 Nov;13(21):5521. PMC8583315, F1

The WNT signaling pathway. (A) Scheme of the synthesis and secretion of WNT ligands. At the endoplasmic reticulum, PORCN adds the acyl group palmitic acid to WNT ligands, so that Wls proteins bind to them and transfer them to the plasma membrane. On the right is one of the mechanisms of WNT ligand secretion proposed in the literature, the secretion of WNT ligands through exosomes or extracellular vesicles. (B) Scheme of the WNT/β-catenin signaling pathway. On the right, the pathway is activated when WNT ligands bind to FZD and LRP5/6 receptors, activating DVL which inactivates the β-catenin destruction complex formed by Axin, APC, CK1α and GSK-3β. As a result, β-catenin accumulates in the cytoplasm and eventually translocates to the nucleus, where it binds to different co-activators and the TCF/LEF transcription complex to activate transcription of WNT target genes. On the left, in the absence of WNT ligands, the destruction complex phosphorylates β-catenin, which is then recognized by β-Trcp ligase, which marks β-catenin to be degraded at the proteasome.

Automatic matches of the figure's words to Homo sapiens gene names (unchecked): LRP6, LRP5, ROR1, GSK3B, CTNNB1, LGR4, LGR5, RNF43, ZNRF3, APC, PORCN
Automatic matches of the figure's words to Mus musculus gene names (unchecked): Lrp6, Lrp5, Ror1, Ctnnb1, Lgr4, Lgr5, Rnf43, Znrf3, Apc, baf, Porcn
